Fgf10 (MGI:MGI:1099809)
Organism: Mus musculus
Type: Gene Ontology causal activity model

Annotated activities:
- Fgf10 has chemoattractant activity; occurs in left lung epithelium [PMID 15531758]
- Fgf10 has chemoattractant activity; occurs in epithelial cell of lung; occurs in lung [PMID 16169547]
- Fgf10 has chemoattractant activity; occurs in epithelial cell; occurs in hindgut epithelium [PMID 16308329]
- Fgf10 has chemoattractant activity; occurs in right lung epithelium [PMID 15531758]
- Fgf10 has chemoattractant activity [GO_REF:0000008]
- Fgf10 acts causally upstream of or within Harderian gland development (results in development of Harderian gland) [PMID 10964474]
- Fgf10 acts causally upstream of or within lung development [PMID 17560563]
- Fgf10 acts causally upstream of or within smooth muscle cell differentiation (occurs in left lung alveolus; results in acquisition of features of smooth muscle cell) [PMID 17560563]
- Fgf10 acts causally upstream of or within positive regulation of epithelial cell proliferation (occurs in gut) [PMID 16956603]
- Fgf10 acts causally upstream of or within organ induction [GO_REF:0000008]
- Fgf10 acts causally upstream of or within epithelial tube branching involved in lung morphogenesis (occurs in right lung middle lobe lobar bronchus) [PMID 9784490]
- Fgf10 acts causally upstream of or within epithelial tube branching involved in lung morphogenesis (occurs in lung) [PMID 16169547]
- Fgf10 acts causally upstream of or within mammary gland specification [PMID 16720875]
- Fgf10 acts causally upstream of or within salivary gland morphogenesis [PMID 15654336]
- Fgf10 acts causally upstream of or within epithelial tube branching involved in lung morphogenesis (occurs in right lung epithelium) [PMID 16375885]
- Fgf10 acts causally upstream of or within fibroblast growth factor receptor apoptotic signaling pathway (part of mammary gland specification) [GO_REF:0000008, PMID 16720875]
- Fgf10 acts causally upstream of or within female genitalia morphogenesis [PMID 12004962]
- Fgf10 acts causally upstream of or within establishment of mitotic spindle orientation (occurs in right lung rudiment epithelium) [PMID 21764747]
- Fgf10 acts causally upstream of or within positive regulation of keratinocyte proliferation (occurs in epidermis basal layer) [PMID 10984614]
- Fgf10 acts causally upstream of or within lung morphogenesis [PMID 15800000]
- Fgf10 acts causally upstream of or within epidermis development (results in development of epidermis) [PMID 10984614]
- Fgf10 acts causally upstream of or within inner ear morphogenesis [PMID 16691564]
- Fgf10 acts causally upstream of or within blood vessel remodeling [PMID 17000704]
- Fgf10 acts causally upstream of or within animal organ formation (results in formation of anatomical entity future neurohypophysis) [PMID 11062007]
- Fgf10 acts causally upstream of or within branch elongation involved in salivary gland morphogenesis [PMID 15972105]
- Fgf10 acts causally upstream of or within negative regulation of extrinsic apoptotic signaling pathway in absence of ligand [PMID 16956603]
- Fgf10 acts causally upstream of or within muscle cell fate commitment (results in commitment to smooth muscle cell) [PMID 15800000]
- Fgf10 acts causally upstream of or within lung alveolus development (results in development of alveolar septum) [PMID 17560563]
- Fgf10 acts causally upstream of or within epidermis morphogenesis [PMID 14530295]
- Fgf10 acts causally upstream of or within epithelial tube branching involved in lung morphogenesis (occurs in left lung epithelium) [PMID 16375885]
- Fgf10 acts causally upstream of or within lung proximal/distal axis specification [PMID 15531758]
- Fgf10 acts causally upstream of or within positive regulation of cell population proliferation [PMID 14697353, PMID 15199404, PMID 9428423]
- Fgf10 acts causally upstream of or within spleen development (results in development of spleen primordium) [PMID 15329346]
- Fgf10 acts causally upstream of or within positive regulation of Wnt signaling pathway [PMID 17560563]
- Fgf10 acts causally upstream of or within epithelial tube branching involved in lung morphogenesis (occurs in right lung accessory lobe lobar bronchus) [PMID 9784490]
- Fgf10 acts causally upstream of or within somatic stem cell population maintenance (occurs in lower jaw incisor enamel organ) [PMID 11880361]
- Fgf10 acts causally upstream of or within lacrimal gland development (results in development of lacrimal gland) [PMID 10964474]
- Fgf10 acts causally upstream of or within embryonic pattern specification [PMID 16618415]
- Fgf10 acts causally upstream of or within induction of positive chemotaxis [PMID 16308329]
- Fgf10 acts causally upstream of or within smooth muscle cell differentiation (occurs in right lung accessory lobe alveolus; results in acquisition of features of smooth muscle cell) [PMID 17560563]
- Fgf10 acts causally upstream of or within positive regulation of Notch signaling pathway [PMID 16324690]
- Fgf10 acts causally upstream of or within epithelial tube branching involved in lung morphogenesis (occurs in right lung cranial lobe lobar bronchus) [PMID 9916808]
- Fgf10 acts causally upstream of or within pituitary gland development (results in development of future neurohypophysis) [PMID 11062007]
- Fgf10 acts causally upstream of or within positive regulation of ERK1 and ERK2 cascade [PMID 15130516, PMID 17202188, PMID 21764747]
- Fgf10 acts causally upstream of or within positive chemotaxis (occurs in epithelium) [PMID 15531758]
- Fgf10 acts causally upstream of or within hair follicle morphogenesis [PMID 11062007]
- Fgf10 acts causally upstream of or within cell-cell signaling (occurs in palatal shelf mesenchyme) [PMID 15199404]
- Fgf10 acts causally upstream of or within semicircular canal morphogenesis [PMID 17601531]
- Fgf10 acts causally upstream of or within embryonic camera-type eye development [PMID 15958512]
- Fgf10 acts causally upstream of or within animal organ morphogenesis [PMID 12615071]
- Fgf10 acts causally upstream of or within lung alveolus development [PMID 16989802]
- Fgf10 acts causally upstream of or within positive regulation of white fat cell proliferation [PMID 15130516]
- Fgf10 acts causally upstream of or within cell-cell signaling (occurs in palatal shelf epithelium) [PMID 15199404]
- Fgf10 acts causally upstream of or within white fat cell differentiation (occurs in white fat; results in acquisition of features of white adipocyte) [PMID 11959839, PMID 15130516]
- Fgf10 acts causally upstream of or within embryonic pattern specification (occurs in foregut) [PMID 17522155]
- Fgf10 acts causally upstream of or within positive regulation of vascular endothelial growth factor receptor signaling pathway [PMID 17560563]
- Fgf10 acts causally upstream of or within positive regulation of epithelial cell proliferation [PMID 15958512, PMID 15972105]
- Fgf10 acts causally upstream of or within cell-cell signaling (occurs in left lung rudiment epithelium) [PMID 9428423]
- Fgf10 acts causally upstream of or within embryonic genitalia morphogenesis [PMID 12004962]
- Fgf10 acts causally upstream of or within odontogenesis of dentin-containing tooth [PMID 11880361]
- Fgf10 acts causally upstream of or within mesenchymal cell differentiation involved in lung development [PMID 16989802]
- Fgf10 acts causally upstream of or within positive chemotaxis [GO_REF:0000008]
- Fgf10 acts causally upstream of or within bud elongation involved in lung branching [PMID 21764747]
- Fgf10 acts causally upstream of or within blood vessel morphogenesis [PMID 17560563]
- Fgf10 acts causally upstream of or within prostatic bud formation [PMID 12941620]
- Fgf10 acts causally upstream of or within negative regulation of cell population proliferation [PMID 16141225]
- Fgf10 acts causally upstream of or within cell-cell signaling (occurs in right lung rudiment mesenchyme) [PMID 9428423]
- Fgf10 acts causally upstream of or within smooth muscle cell differentiation (occurs in right lung middle lobe alveolus; results in acquisition of features of smooth muscle cell) [PMID 17560563]
- Fgf10 acts causally upstream of or within thyroid gland development (results in development of thyroid gland) [PMID 11062007]
- Fgf10 acts causally upstream of or within regulation of gene expression [PMID 15958512]
- Fgf10 acts causally upstream of or within otic vesicle formation (results in formation of anatomical entity inner ear) [PMID 14623822]
- Fgf10 acts causally upstream of or within positive regulation of epithelial cell migration [PMID 15531758]
- Fgf10 acts causally upstream of or within metanephros morphogenesis [PMID 11062007]
- Fgf10 acts causally upstream of or within epithelial tube branching involved in lung morphogenesis (occurs in right lung caudal lobe lobar bronchus) [PMID 9916808]
- Fgf10 acts causally upstream of or within positive regulation of transcription by RNA polymerase II [PMID 11287183]
- Fgf10 acts causally upstream of or within establishment of mitotic spindle orientation (occurs in left lung rudiment epithelium) [PMID 21764747]
- Fgf10 acts causally upstream of or within mammary gland bud formation (results in formation of anatomical entity mammary gland) [PMID 11782400]
- Fgf10 acts causally upstream of or within organ growth [PMID 16618415]
- Fgf10 acts causally upstream of or within respiratory system development [PMID 11287183]
- Fgf10 acts causally upstream of or within negative regulation of cell differentiation [PMID 14604677]
- Fgf10 acts causally upstream of or within white fat cell differentiation (occurs in embryo; results in acquisition of features of white adipocyte) [PMID 15130516]
- Fgf10 acts causally upstream of or within regulation of branching involved in salivary gland morphogenesis by mesenchymal-epithelial signaling [PMID 18559345]
- Fgf10 acts causally upstream of or within semicircular canal fusion [PMID 15765517]
- Fgf10 acts causally upstream of or within bud outgrowth involved in lung branching [GO_REF:0000008]
- Fgf10 acts causally upstream of or within epithelial tube branching involved in lung morphogenesis (occurs in left lung lobar bronchus) [PMID 9784490]
- Fgf10 acts causally upstream of or within lacrimal gland development [PMID 10821755]
- Fgf10 acts causally upstream of or within epithelial cell proliferation involved in salivary gland morphogenesis [PMID 15972105]
- Fgf10 acts causally upstream of or within regulation of smoothened signaling pathway [PMID 15958512]
- Fgf10 acts causally upstream of or within determination of left/right symmetry [PMID 15329346]
- Fgf10 acts causally upstream of or within smooth muscle cell differentiation (occurs in right lung caudal lobe alveolus; results in acquisition of features of smooth muscle cell) [PMID 17560563]
- Fgf10 acts causally upstream of or within limb morphogenesis [PMID 9916808]
- Fgf10 acts causally upstream of or within epithelial tube branching involved in lung morphogenesis (occurs in left lung rudiment epithelium) [PMID 9428423]
- Fgf10 acts causally upstream of or within pancreas development (results in development of pancreas primordium dorsal bud) [PMID 15329346]
- Fgf10 acts causally upstream of or within lung development (results in development of lung) [PMID 9428423]
- Fgf10 acts causally upstream of or within smooth muscle cell differentiation (occurs in right lung cranial lobe alveolus; results in acquisition of features of smooth muscle cell) [PMID 17560563]
- Fgf10 acts causally upstream of or within positive regulation of urothelial cell proliferation [GO_REF:0000008]
- Fgf10 acts causally upstream of or within mesenchymal-epithelial cell signaling (part of lung development) [PMID 15531758]
- Fgf10 acts causally upstream of or within cell-cell signaling (occurs in right lung rudiment epithelium) [PMID 9428423]
- Fgf10 acts causally upstream of or within submandibular salivary gland formation (results in formation of anatomical entity salivary gland) [PMID 11062007]
- Fgf10 acts causally upstream of or within epithelial tube branching involved in lung morphogenesis [PMID 17560563]
- Fgf10 acts causally upstream of or within positive regulation of fibroblast proliferation [PMID 15130516]
- Fgf10 acts causally upstream of or within limb bud formation (results in formation of anatomical entity limb) [PMID 9784490]
- Fgf10 acts causally upstream of or within male genitalia morphogenesis [PMID 12004962]
- Fgf10 acts causally upstream of or within type II pneumocyte differentiation (occurs in right lung epithelium; results in acquisition of features of pulmonary alveolar epithelial cell) [PMID 15531758]
- Fgf10 acts causally upstream of or within positive regulation of canonical Wnt signaling pathway [PMID 16720875]
- Fgf10 acts causally upstream of or within branching involved in salivary gland morphogenesis [PMID 18559345]
- Fgf10 acts causally upstream of or within embryonic digestive tract morphogenesis [PMID 16618415]
- Fgf10 acts causally upstream of or within lung development (results in development of right lung epithelium) [PMID 16375885]
- Fgf10 acts causally upstream of or within cell-cell signaling (occurs in left lung rudiment mesenchyme) [PMID 9428423]
- Fgf10 acts causally upstream of or within positive regulation of mitotic cell cycle [PMID 16956603]
- Fgf10 acts causally upstream of or within type II pneumocyte differentiation (occurs in left lung epithelium; results in acquisition of features of pulmonary alveolar epithelial cell) [PMID 15531758]
- Fgf10 acts causally upstream of or within limb development [PMID 10804187]
- Fgf10 acts causally upstream of or within bronchiole morphogenesis [PMID 15800000]
- Fgf10 acts causally upstream of or within chemotaxis (occurs in lung; occurs in epithelial cell of lung) [PMID 16169547]
- Fgf10 acts causally upstream of or within lung epithelium development [GO_REF:0000008]
- Fgf10 acts causally upstream of or within embryonic digestive tract development (results in development of rectum epithelium) [PMID 16308329]
- Fgf10 acts causally upstream of or within epithelial cell differentiation [PMID 16618415]
- Fgf10 acts causally upstream of or within epithelial tube branching involved in lung morphogenesis (occurs in right lung rudiment epithelium) [PMID 9428423]
- Fgf10 acts causally upstream of or within lung development (results in development of left lung epithelium) [PMID 16375885]
- Fgf10 acts causally upstream of or within digestive tract development (results in development of alimentary system) [PMID 15234214]
- Fgf10 acts causally upstream of or within regulation of activin receptor signaling pathway [PMID 15958512]
- Fgf10 has protein binding; input Fgfbp1 [PMID 15806171]
Other statements:
- Fgf10 (located in extracellular region) [PMID 9428423]